# ArgR - Mycobacteriaceae

Organism: Mycobacteriaceae
Source: RegPrecise 3
Regulator type: Transcription factor
Regulation mode: repressor (activator)
Genomes: Mycobacterium tuberculosis H37Rv (8 genes); Mycobacterium sp. JLS (8 genes); Mycobacterium marinum M (8 genes); Mycobacterium avium 104 (8 genes); Mycobacterium smegmatis str. MC2 155 (8 genes); Mycobacterium leprae TN (8 genes); Mycobacterium flavescens PYR-GCK (8 genes); Mycobacterium vanbaalenii PYR-1 (8 genes); Mycobacterium abscessus ATCC 19977 (8 genes)
Most common sites: TTTGCAAACTGTTGCATA, TTTGCATTTAACTGCATA, TTTGCGAAATATTGCATA, TTTGCAAAGTACTGCATA, TATGCATAAAAATGCAAA, TTTGCGAAATAATGCATA

Regulated gene orthologs, most conserved first:
- argC (N-acetyl-gamma-glutamyl-phosphate reductase (EC 1.2.1.38)): 9 of 9 genomes (Rv1652, Mjls_2987, MMAR_2462, MAV_3118, MSMEG_3776, ML1406, Mflv_3530, Mvan_3314, MAB_2336)
- argJ (Glutamate N-acetyltransferase (EC 2.3.1.35) / N-acetylglutamate synthase (EC 2.3.1.1)): 9 of 9 genomes (Rv1653, Mjls_2986, MMAR_2463, MAV_3117, MSMEG_3775, ML1407, Mflv_3529, Mvan_3313, MAB_2337)
- argB (Acetylglutamate kinase (EC 2.7.2.8)): 9 of 9 genomes (Rv1654, Mjls_2985, MMAR_2464, MAV_3116, MSMEG_3774, ML1408, Mflv_3528, Mvan_3312, MAB_2338)
- argD (Acetylornithine aminotransferase (EC 2.6.1.11)): 9 of 9 genomes (Rv1655, Mjls_2984, MMAR_2465, MAV_3115, MSMEG_3773, ML1409, Mflv_3527, Mvan_3311, MAB_2339)
- argF (Ornithine carbamoyltransferase (EC 2.1.3.3)): 9 of 9 genomes (Rv1656, Mjls_2983, MMAR_2466, MAV_3114, MSMEG_3772, ML1410, Mflv_3526, Mvan_3310, MAB_2340)
- argR (Arginine metabolism transcriptional regulator ArgR, ArgR family): 9 of 9 genomes (Rv1657, Mjls_2982, MMAR_2467, MAV_3113, MSMEG_3771, ML1411, Mflv_3525, Mvan_3309, MAB_2341)
- argG (Argininosuccinate synthase (EC 6.3.4.5)): 9 of 9 genomes (Rv1658, Mjls_2981, MMAR_2468, MAV_3112, MSMEG_3770, ML1412, Mflv_3524, Mvan_3308, MAB_2342)
- argH (Argininosuccinate lyase (EC 4.3.2.1)): 9 of 9 genomes (Rv1659, Mjls_2980, MMAR_2469, MAV_3111, MSMEG_3769, ML1413, Mflv_3523, Mvan_3307, MAB_2343)

Biological process: Arginine biosynthesis
Effector: Arginine
Regulator family: ArgR
